melarsen oxide
organism not stated, Comparative Toxicogenomics Database, MeSH C044719

Melarsen oxide results in decreased activity of protein:
- GSR (PMID 8168518)
